taspase, threonine aspartase, 1
KEGG ortholog K08657
Symbol: TASP1
EC: 3.4.25.-

## Diseases
* Suleiman-El-Hattab syndrome (H02759)

## Functional classification
* KEGG Orthology (KO) > Brite Hierarchies > Protein families: metabolism > Peptidases and inhibitors
* Peptidases and inhibitors > Threonine peptidases > Family T2

## Genes in model organisms
* Homo sapiens (human): TASP1
* Mus musculus (house mouse): Tasp1
* Drosophila melanogaster (fruit fly): Tasp1
* Caenorhabditis elegans (nematode): tasp-1
* Arabidopsis thaliana (thale cress): AT4G00590
* Rattus norvegicus (rat): Tasp1
* Danio rerio (zebrafish): tasp1
* Oryza sativa japonica (Japanese rice): 4337439

## References
* Hsieh JJ et al. Taspase1: a threonine aspartase required for cleavage of MLL and proper HOX gene expression. Cell 115:293-303 (2003) doi:10.1016/S0092-8674(03)00816-X
